Films of DNA, polyions and metabolic enzyme sources used in arrays and on magnetic beads for screening, and pathway studies of metabolite-related toxicity pathways
State-of-the-Art Metabolic Toxicity Screening and Pathway Evaluation. Eli G. Hvastkovs, et al. Anal Chem. ;88(9):4584-4599. PMC4862375, F10

Films of DNA, polyions and metabolic enzyme sources used in arrays and on magnetic beads for screening, and pathway studies of metabolite-related toxicity pathways. Blue layers on nonreactive polyions or RuPVP ECL polymer.
